solanidine + UDP-alpha-D-glucose = solanidine 3-O-beta-D-glucopyranoside + UDP + H(+)
Rhea reaction RHEA:66280

Participants:
- solanidine [solanidine(1+)]: CHEBI:166996; formula C27H44NO, charge 1; SMILES C[C@H]1CC[C@@H]2[C@@H](C)[C@H]3[C@H](C[C@H]4[C@@H]5CC=C6C[C@@H](O)CC[C@]6(C)[C@H]5CC[C@]34C)[NH+]2C1
- UDP-alpha-D-glucose [UDP-α-D-glucose(2−)]: CHEBI:58885; formula C15H22N2O17P2, charge -2; SMILES O=c1ccn([C@@H]2O[C@H](COP(=O)([O-])OP(=O)([O-])O[C@H]3O[C@H](CO)[C@@H](O)[C@H](O)[C@H]3O)[C@@H](O)[C@H]2O)c(=O)[nH]1
- solanidine 3-O-beta-D-glucopyranoside [γ-chaconine(1+)]: CHEBI:166997; formula C33H54NO6, charge 1; SMILES C[C@H]1CC[C@@H]2[C@@H](C)[C@H]3[C@H](C[C@H]4[C@@H]5CC=C6C[C@@H](O[C@@H]7O[C@H](CO)[C@@H](O)[C@H](O)[C@H]7O)CC[C@]6(C)[C@H]5CC[C@]34C)[NH+]2C1
- UDP [UDP(3−)]: CHEBI:58223; formula C9H11N2O12P2, charge -3; SMILES O=c1ccn([C@@H]2O[C@H](COP(=O)([O-])OP(=O)([O-])[O-])[C@@H](O)[C@H]2O)c(=O)[nH]1
- H(+) [hydron]: CHEBI:15378; formula H, charge 1; SMILES [H+]
Reaction SMILES (left to right): [H][C@@]12CC=C3C[C@@H](O)CC[C@]3(C)[C@@]1([H])CC[C@@]1(C)[C@@]2([H])C[C@]2([H])[NH+]3C[C@@H](C)CC[C@]3([H])[C@@H](C)[C@]12[H].O=C1C=CN([C@@H]2O[C@H](COP(=O)([O-])OP(=O)([O-])O[C@H]3O[C@H](CO)[C@@H](O)[C@H](O)[C@H]3O)[C@@H](O)[C@H]2O)C(=O)N1>>[H][C@@]12CC=C3C[C@@H](O[C@@H]4O[C@H](CO)[C@@H](O)[C@H](O)[C@H]4O)CC[C@]3(C)[C@@]1([H])CC[C@@]1(C)[C@@]2([H])C[C@]2([H])[NH+]3C[C@@H](C)CC[C@]3([H])[C@@H](C)[C@]12[H].O=C1C=CN([C@@H]2O[C@H](COP(=O)([O-])OP(=O)([O-])[O-])[C@@H](O)[C@H]2O)C(=O)N1.[H+]
Status: approved, chemically balanced.
Gene Ontology function: GO:0016906 sterol 3-beta-glucosyltransferase activity
Comment: Published in: Stapleton A., Allen P.V., Friedman M. and Belknap W.R. Purification and characterization of solanidine glucosyltransferase from the potato (Solanum tuberosum). J. Agric. Food Chem. 39 (1991) 1187-1193. DOI:10.1021/jf00006a040
Specific form of: a sterol + UDP-alpha-D-glucose = a sterol 3-beta-D-glucoside + UDP + H(+) (RHEA:22724)

Enzymes curated in Swiss-Prot (2 proteins, 2 organisms):
- Solanum aculeatissimum (Dutch eggplant) (Solanum khasianum): GT4A, Nuatigenin 3-beta-glucosyltransferase (Q5H861; physiological direction left-to-right; experimental; PMID:15821879)
- Solanum tuberosum (Potato): SGT1, Solanidine UDP-glucose glucosyltransferase 1 (P93789; physiological direction left-to-right; experimental; PMID:9076990)

Literature: PMID:9076990, PMID:15821879
